Biosynthesis of thalianol, epi-thalianin in Arabidopsis lyrata 

Organism: Arabidopsis lyrata  (NCBI taxon 81972)
Biosynthetic class: terpene, Triterpene (precursor FPP; synthases THAS)
Locus: GCA_000004255.1, positions 10127078-10455585. Evidence linking the locus to the compound: Heterologous expression [doi:10.1038/s41467-020-19153-6]
Annotation: completeness complete, quality high, entry retired (Invalid locus information GCA_000004255.1).

Compounds
- thalianol: C30H50O, 426.7000 Da; class Higher terpenoid; SMILES C[C@H](CC/C=C(\C)/CCC=C(C)C)[C@]1(CCC2=C1CC[C@@H]3[C@@]2(CC[C@@H](C3(C)C)O)C)C; structure evidence: NMR [doi:10.1038/s41467-020-19153-6]; database ids chebi:52317, pubchem:25229600
- epi-thalianin: C34H52O6, 556.3000 Da; class Higher terpenoid; SMILES C[C@H]([C@@H](OC(C)=O)C(=O)\C=C(/C)CCC=C(C)C)[C@@]1(C)CCC2=C1[C@@H](O)C[C@H]1C(C)(C)[C@H](CC[C@]21C)OC(C)=O; structure evidence: NMR [doi:10.1038/s41467-020-19153-6]

Enzyme order: At5g48010 -> At5g48000 -> At5g47990 -> At5g47980 -> At5g47950 => thalianin [doi:10.1038/s41467-020-19153-6]

References: doi:10.1038/s41467-020-19153-6